Resveratrol production from several types of saccharide sources by a recombinant Scheffersomyces stipitis strain
Resveratrol production from several types of saccharide sources by a recombinant Scheffersomyces stipitis strain. Yuma Kobayashi, et al. Metab Eng Commun. 2021 Dec;13:e00188. PMC8637140, F5

Concentration (nmol/mg DCW) of metabolites involved in the glycolytic pathway and central metabolism of Ss-T4V-aro7m strain after 48 h of glucose (red bars), cellobiose (blue bars), maltose (green bars) or sucrose (purple bars) fermentation. The arrows indicate the main direction of metabolic flow. Dashed arrows indicate reactions involving more than one enzymatic step. Data are presented as means ± standard deviation (n = 3). G1P: glucose-1-phosphate; G6P: glucose-6-phosphate; F6P: fructose-6-phosphate; F1,6BP: fructose-1, 6-bis-phosphate; DHAP: dihydroxyacetone phosphate; GAP: glyceraldehyde 3-phosphate; 1,3-PG: 1,3-bisphosphoglycerate; 2-PG: 2-phosphoglycerate; 3-PG: 3-phosphoglycerate; PEP: phosphoenolpyruvate; 6-PGA: 6-phosphogluconate; E4P: erythrose-4-phosphate; Ru5P: ribulose-5-phosphate; R5P: ribose-5-phosphate; S7P: sedoheptulose-7-phosphate; Xu5P: xylulose-5-phosphate; NAD+: nicotinamide adenine dinucleotide; NADP+: nicotinamide adenine dinucleotide phosphate. (For interpretation of the references to color in this figure legend, the reader is referred to the Web version of this article.)
